Organism: Kluyveromyces lactis (strain ATCC 8585 / CBS 2359 / DSM 70799 / NBRC 1267 / NRRL Y-1140 / WM37) (Yeast) (Candida sphaerica)

Sub-pathway: L-tryptophan from chorismate
Step 3 of 5: N-(5'-phosphoribosyl)anthranilate isomerase, gene TRP1 (KLLA0E17699g), UniProt P13997, EC 5.3.1.24
  N-(5-phospho-beta-D-ribosyl)anthranilate = 1-(2-carboxyphenylamino)-1-deoxy-D-ribulose 5-phosphate [RHEA:21540]

Pathway: L-tryptophan biosynthesis (amino-acid biosynthesis) in Kluyveromyces lactis (strain ATCC 8585 / CBS 2359 / DSM 70799 / NBRC 1267 / NRRL Y-1140 / WM37) (Yeast) (Candida sphaerica).
